Chlorpromazine
KEGG drug group DG00867

## Class
  Cardiovascular agent
  DG01466  Adrenergic receptor antagonist
  DG01465  alpha-Adrenergic receptor antagonist
  DG01460  alpha2-Adrenergic receptor antagonist
  Neuropsychiatric agent
  DG01478  Dopamine antagonist
  DG01474  Dopamine D2-receptor antagonist
  DG01491  Muscarinic cholinergic receptor antagonist
  DG03200  Antipsychotic agent
  DG01905  Phenothiazine antipsychotics
  Anti-allergic agent
  DG01557  Histamine receptor antagonist
  DG01482  Histamine receptor H1 antagonist
  Metabolizing enzyme substrate
  DG01644  CYP2D6 substrate
  Metabolizing enzyme inhibitor
  DG01645  CYP2D6 inhibitor

## Members
  D00270  Chlorpromazine (USP/INN)
  D00789  Chlorpromazine hydrochloride (JP19/USP)  <JP/US>
  D03274  Chlorpromazine hibenzate (JAN)
  D04034  Chlorpromazine phenolphthalinate (JAN)  <JP>
  D09819  Chlorpromazine tannate (JAN)

## Comment
  ATC code: N05AA01
